One subsystem of iCN718, a genome-scale metabolic model of Acinetobacter baumannii AYE: 1 reaction and 24 genes.

reaction | equation | compartment | EC | gene rule | PMID
DODECACID | ATP C10H12N5O13P3 + 6 CoA + Dodecanoic acid + 5 FAD + 5 NAD+ → 6 Acetyl-CoA + AMP C10H12N5O7P + 5 FADH2 + 5 NADH + Diphosphate | cytosol | - | (ABAYE_RS13165 or ABAYE_RS18250) and ABAYE_RS06170 and (ABAYE_RS02695 or ABAYE_RS06455 or ABAYE_RS13170) and (ABAYE_RS07455 or ABAYE_RS12385 or ABAYE_RS17245) and (ABAYE_RS02955 or ABAYE_RS05085 or ABAYE_RS10550 or ABAYE_RS11580 or ABAYE_RS11650 or ABAYE_RS11685 or ABAYE_RS11945 or ABAYE_RS11950 or ABAYE_RS13155 or ABAYE_RS14225 or ABAYE_RS15890 or ABAYE_RS17245 or ABAYE_RS18685 or ABAYE_RS18690) and ABAYE_RS15425 and ABAYE_RS17250 | -

Genes: ABAYE_RS13165, ABAYE_RS18250, ABAYE_RS06170, ABAYE_RS02695, ABAYE_RS06455, ABAYE_RS13170, ABAYE_RS07455, ABAYE_RS12385, ABAYE_RS17245, ABAYE_RS02955, ABAYE_RS05085, ABAYE_RS10550, ABAYE_RS11580, ABAYE_RS11650, ABAYE_RS11685, ABAYE_RS11945, ABAYE_RS11950, ABAYE_RS13155, ABAYE_RS14225, ABAYE_RS15890, ABAYE_RS18685, ABAYE_RS18690, ABAYE_RS15425, ABAYE_RS17250

Subsystem: Fatty acid metabolism           (dodecanoic acid; c12:0)